[histone H3]-lysine(4) N-dimethyltransferase
Rhea reaction RHEA:64448

Enzyme classification: EC 2.1.1.370, [histone H3]-lysine(4) N-dimethyltransferase
Equation: L-lysyl(4)-[histone H3] + 2 S-adenosyl-L-methionine = N(6),N(6)-dimethyl-L-lysyl(4)-[histone H3] + 2 S-adenosyl-L-homocysteine + 2 H(+)
Left side:
- L-lysyl(4)-[histone H3]: GENERIC:15547; reactive part L-lysine residue (CHEBI:29969)
- 2 x S-adenosyl-L-methionine [S-adenosyl-L-methionine zwitterion]: CHEBI:59789; formula C15H23N6O5S, charge 1; SMILES C[S+](CC[C@H]([NH3+])C(=O)[O-])C[C@H]1O[C@@H](n2cnc3c(N)ncnc32)[C@H](O)[C@@H]1O
Right side:
- N(6),N(6)-dimethyl-L-lysyl(4)-[histone H3]: GENERIC:15540; reactive part N(6),N(6)-dimethyl-L-lysine residue (CHEBI:61976, position 4)
- 2 x S-adenosyl-L-homocysteine [S-adenosyl-L-homocysteine zwitterion]: CHEBI:57856; formula C14H20N6O5S, charge 0; SMILES Nc1ncnc2c1ncn2[C@@H]1O[C@H](CSCC[C@H]([NH3+])C(=O)[O-])[C@@H](O)[C@H]1O
- 2 x H(+) [hydron]: CHEBI:15378; formula H, charge 1; SMILES [H+]
Reaction SMILES (left to right): *N[C@@H](CCCC[NH3+])C(*)=O.C[S+](CC[C@H]([NH3+])C(=O)[O-])C[C@H]1O[C@@H](N2C=NC3=C2N=CN=C3N)[C@H](O)[C@@H]1O.C[S+](CC[C@H]([NH3+])C(=O)[O-])C[C@H]1O[C@@H](N2C=NC3=C2N=CN=C3N)[C@H](O)[C@@H]1O>>*N[C@@H](CCCC[NH+](C)C)C(*)=O.NC1=NC=NC2=C1N=CN2[C@@H]1O[C@H](CSCC[C@H]([NH3+])C(=O)[O-])[C@@H](O)[C@H]1O.NC1=NC=NC2=C1N=CN2[C@@H]1O[C@H](CSCC[C@H]([NH3+])C(=O)[O-])[C@@H](O)[C@H]1O.[H+].[H+]
Status: approved, chemically balanced.
Gene Ontology function: GO:0140946 histone H3K4 dimethyltransferase activity
Cross-references: MetaCyc RXN-21595
Comment: Multi-step reaction: RHEA:60264 + RHEA:60268

Enzymes curated in Swiss-Prot (2 proteins, 2 organisms):
- Homo sapiens (Human): NSD3, Histone-lysine N-methyltransferase NSD3 (Q9BZ95; experimental; PMID:16682010)
- Mus musculus (Mouse): Nsd3, Histone-lysine N-methyltransferase NSD3 (Q6P2L6; by similarity)

Literature: PMID:16682010
